RHEA:80299: 7,8-epoxymelianol = protoglabretal

Left side:
- 7,8-epoxymelianol: CHEBI:231452; formula C30H48O5, charge 0; SMILES CC1(C)O[C@H]1[C@H]1C[C@@H]([C@@H]2CC[C@]3(C)[C@@]45O[C@@H]4C[C@H]4C(C)(C)[C@@H](O)CC[C@]4(C)[C@H]5CC[C@@]23C)C(O)O1
Right side:
- protoglabretal: CHEBI:231454; formula C30H48O5, charge 0; SMILES CC1(C)O[C@H]1[C@H]1C[C@@H]([C@@H]2CC[C@]34C[C@]23CC[C@@H]2[C@@]3(C)CC[C@H](O)C(C)(C)[C@@H]3C[C@@H](O)[C@]24C)C(O)O1
Reaction SMILES (left to right): [H][C@]12CC[C@]3(C)[C@](C)(CC[C@@]3([H])[C@@H]3C[C@H]([C@@H]4OC4(C)C)OC3O)[C@]13O[C@@H]3C[C@@]1([H])C(C)(C)[C@@H](O)CC[C@]21C>>[H][C@]12CC[C@]34C[C@]3(CC[C@@]4([H])[C@@H]3C[C@H]([C@@H]4OC4(C)C)OC3O)[C@]1(C)[C@H](O)C[C@@]1([H])C(C)(C)[C@@H](O)CC[C@]21C
Status: approved, chemically balanced.

Enzymes curated in Swiss-Prot (2 proteins, 2 organisms):
- Ailanthus altissima (Tree-of-heaven) (Toxicodendron altissimum): ISM2, Protoglabretal synthase ISM2 (A0A9Y1LQX3; physiological direction left-to-right; experimental; PMID:36821810)
- Citrus sinensis (Sweet orange) (Citrus aurantium var. sinensis): MOI1, Protoglabretal synthase MOI1 (A0A067DFU5; physiological direction left-to-right; experimental; PMID:36701471)

Literature: PMID:36821810, PMID:36701471
